BZW1 (basic leucine zipper and W2 domains 1)
Signalling relations curated in SPIKE. Organism: Homo sapiens.

Interacts with: DCTN1 (IP) [PMID 17353931]; MAGI1 (IP) [PMID 17353931]; PREX1 (IP) [PMID 17353931]; PSTPIP1 (IP) [PMID 17353931]; CMYA5 (IP) [PMID 17353931]; BZW2 (IP) [PMID 17353931]; EDEM1 (IP) [PMID 17353931]; KDELR1 (IP) [PMID 17353931]